Pathway: Rhabdomyosarcoma (part 2 of 2)
Organism: Homo sapiens
SIGNOR pathway: SIGNOR-RMS

Causal relations, from stimulus to outcome:
GAB1 (GRB2-associated-binding protein 1) up-regulates PIK3CA by binding.
  Evidence (PMID 11043767; Homo sapiens): We have shown that gab1 colocalizes pi3k with sh2 domain-containing inositol phosphatase (ship) and shp2, two enzymes that regulate pi3k-dependent signaling. The src homology 2 (sh2) domain of the phosphatidylinositol 3-kinase (pi3k) regulatory subunit binds gab1 in a phosphorylation-independent manner. Moreover, the regulatory subunit of pi3k can mediate the association of gab1 and receptor protein-tyrosine kinases including the insulin, egf, and ngf receptors, all of which phosphorylate gab1.

ERK1/2 (protein family: MAPK3, MAPK1) destabilizes CDKN1A by phosphorylation at Thr57 (NFDFVTEtPLEGDFA), Ser130 (SGEQAEGsPGGPGDS).
  Evidence (PMID 19364816; Homo sapiens): We have shown that erk2 interacts with and phosphorylates p21cip1, promoting p21cip1_ubiquitination. We identified two erk2 phosphorylation sites, thr57 and ser130, in p21cip1_and showed that phosphorylation of these residues increases p21cip1_cytoplasmic distribution and proteasome-dependent degradation.
  Evidence (PMID 19364816; Homo sapiens): Extracellular signal-regulated kinase 2-dependent phosphorylation induces cytoplasmic localization and degradation of p21cip1. Phosphopeptide analysis of in vitro ERK2-phosphorylated p21(Cip1) revealed two phosphorylation sites, Thr57 and Ser130.

ERK1/2 (protein family) up-regulates the activity of GAB1 by phosphorylation at Thr476 (EANYVPMtPGTFDFS), Thr312 (ISYDIPPtPGNTYQI), Ser597 (VPMNPNLsSEDPNLF), Ser454 (YVPMNPNsPPRQHSS).
  Evidence (PMID 15379552; Homo sapiens): Erk phosphorylation enhances hgf-dependent gab1/pi3k but inhibits egf-dependent gab1/pi3k association and activation implicates that mapk activation provides another specific regulatory mechanism which can result in divergent effects for distinct rtks.we identified four serine and two threonine residues that are phosphorylated by erk in vitro. Five of these phosphorylation sites (t312, s454, t476, s581, s597)

ERK1/2 (protein family) up-regulates Proliferation (phenotype) (indirect).
  Evidence (PMID 20219869; Mus musculus): Furthermore, stimulation of myoblasts with CCL2, CCL3, or CCL4 was sufficient to induce phosphorylation and activation of ERK1/2. This outcome may be functionally important because ERK1/2 activation is a component of the pathway through which many mitogenic growth factors can stimulate cell proliferation.
  Evidence (PMID 19819937; Homo sapiens): In addition to the JAK2–STAT5 pathway, the Ras GTPase–extracellular signal-regulated kinase (Ras–ERK) pathway has also been implicated in signaling of IL-5 and is important for IL-5-dependent cell survival, proliferation and differentiation of eosinophils.
  Evidence (PMID 20219869; Homo sapiens, skeletal muscle): ERK1/2 activation is a component of the pathway through which many mitogenic growth factors can stimulate cell proliferation
  Evidence (PMID 11602185; Homo sapiens, monocyte, skeletal muscle): The GM-CSF promoted cell survival and proliferation correlated with MEK-1 dependent ERK1/2, Elk-1 and CREB phosphorylation and Egr-1, c-Fos expression as well as with increased STAT-5, AP-1, c-Myb and NF-kappaB DNA-binding.
  Evidence (PMID 24743741; Homo sapiens): Activation of PDGFRα stimulates proliferation of PDGFRα(+) cells through PI3K-Akt and MEK2-MAPK signaling pathways, and aberrant accumulation of PDGFRα(+) cells was conspicuous in muscles of patients with both genetic and non-genetic muscle diseases.

ERK1/2 (protein family) down-regulates BRAF by phosphorylation at Thr401 (STTGLSAtPPASLPG).
  Evidence (PMID 21135229; Homo sapiens): We show that b-raf is a calcineurin substrate;among calcineurin target residues on b-raf is t401, a site of negative feedback phosphorylation by erk1/2. Blocking calcineurin activity in _ cells prevents dephosphorylation of b-raf t401 and decreases b-raf and erk1/2 activities.

ERK1/2 (protein family) up-regulates Survival (phenotype) (indirect).
  Evidence (PMID 15526160; Homo sapiens, mast cell): Numerous studies have implicated the critical importance of the Ras/Erk pathway in cell division and survival
  Evidence (PMID 11602185; Homo sapiens, monocyte, skeletal muscle): The GM-CSF promoted cell survival and proliferation correlated with MEK-1 dependent ERK1/2, Elk-1 and CREB phosphorylation and Egr-1, c-Fos expression as well as with increased STAT-5, AP-1, c-Myb and NF-kappaB DNA-binding.

ERK1/2 (protein family) down-regulates the activity of BRAF by phosphorylation at Ser151 (VARSNPKsPQKPIVR).
  Evidence (PMID 21478863; Homo sapiens, melanoma cell): We show that overactivation of the MAPK pathway, induced by the oncogenic Ras in melanoma, induces constitutive phosphorylation of BRAF on Ser151 by ERK, which inhibits NRAS-BRAF interaction

ERK1/2 (protein family) stabilizes MYC [nuclear factor] by phosphorylation at Ser62 (LLPTPPLsPSRRSGL).
  Evidence (PMID 11018017; Rattus norvegicus, embryonic fibroblast): Phosphorylation of Ser 62 is required for Ras-induced stabilization of Myc, likely mediated through the action of ERK.

MYOG (Myogenin) [nuclear factor] represses the expression of CDKN1A by transcriptional regulation.
  Evidence (PMID 25211658; Homo sapiens): P21 is regulated by MyoD and myogenin in normal muscle cells and the inactivation of these factors in RMS cells contributes to the silencing of p21 in RMS cells

MYOG [nuclear factor] destabilizes PAX7 [nuclear factor] (indirect).
  Evidence (PMID 17548510; Mus musculus, C3H10T1/2 cell): Indeed, we observed a reduction in Pax7 protein levels upon ectopic myogenin expression in MM14 myoblasts, even under proliferation conditions

KRAS (GTPase KRas) up-regulates the activity of BRAF by binding.
  Evidence (PMID 21779497; Homo sapiens): The raf family of proteins (raf-1, a-raf, and b-raf) is serine/threonine kinases that bind to the effector region of ras-gtp, thus inducing translocation of the protein to the plasma membrane. Once there, raf proteins are activated and phosphorylated by different protein kinases.

KRAS up-regulates PIK3CA by binding.
  Evidence (PMID 21779497; Homo sapiens): Grb2 binds and activates sos, which then activates ras, and this activates p110 independently of p85./it was also described that ras interacts with pi3k in a direct manner./lysine residue 227 is essential for the interaction of ras with pi3k phosphatidylinositol 3-kinase (pi3k) is one of the main effector pathways of ras, regulating cell growth, cell cycle entry, cell survival, cytoskeleton reorganization, and metabolism.

RB1 (Retinoblastoma-associated protein) down-regulates Proliferation (phenotype) (indirect).
  Evidence (PMID 21524151; Homo sapiens): Consistent with this, the magnitude of the response (i.e. the fraction of cells undergoing arrest) appears to diminish the closer the cells are to the time of S-phase entry. The existence of a time gap between full pRb phosphorylation and S-phase entry is also consistent with the notion that E2F, once released from pRb, transcriptionally activates factors needed for S-phase entry, a process which likely requires a significant amount of time.

BRAF (Serine/threonine-protein kinase B-raf) up-regulates the activity of ERK1/2 (protein family) (indirect).
  Evidence (PMID 21900390; Homo sapiens): RAF, a cytoplasmic serine-threonine protein kinase, is a member of the RAS-RAF-MEK-ERK cell-signaling pathway [also known as the MAP kinase (MAPK) pathway], and it plays an essential role in mediating cellular differentiation, proliferation, senescence, and survival in response to extracellular cues. Raf phosphorylates and activates MAP-ERK kinase (MEK), which phosphorylates and activates extracellular signal-regulated kinase (ERK).

BRAF up-regulates the activity of MEK1/2 (protein family) by phosphorylation.
  Evidence (PMID 8131746; Mus musculus): Activation of mek family kinases requires phosphorylation of two conserved ser/thr residueserine residues 218 and 222 of human mek1 are the primary sites for phosphorylation by c-raf.
  Evidence (PMID 21900390; Homo sapiens): BRAFV600E has been shown to initiate thyroid follicular cell transformation. The BRAFV600E mutation disrupts the hydrophobic interaction, enabling the BRAF kinase to fold into a catalytically active formation, resulting in an almost 500-fold increase in kinase activity. Mutant BRAF can dimerize and activate MEK without Ras activation.
  Evidence (PMID 8413257; in vitro): Raf-1 phosphorylation of MEK activated it, as judged by its ability to stimulate the phosphorylation of myelin basic protein by glutathione S-transferase-ERK1.

BRAF up-regulates MEK1/2 (protein family) by phosphorylation.
  Evidence (PMID 8668348; Homo sapiens): We show that, consequently, b-raf interacts with mek-1 and mek-2 with a better affinity than does c-raf-1, thus strengthening the notion that b-raf is a stronger mek activator than c-raf-l.

PIK3CA (Phosphatidylinositol 4,5-bisphosphate 3-kinase catalytic subunit alpha isoform) up-regulates the activity of AKT (protein family) by phosphorylation.
  Evidence (PMID 12167717; Homo sapiens): PKB induction requires phosphorylation of two critical residues, threonine 308 in the activation loop and serine 473 near the carboxyl terminus. Membrane localization of PKB was found to be a primary determinant of serine 473 phosphorylation. PI3K activity was equally important for promoting phosphorylation of serine 473,

PIK3CA up-regulates Survival (phenotype) (indirect).
  Evidence (PMID 14665640; Chlorocebus aethiops, COS cell): Signal transduction pathways triggered by Tie2 have been extensively examined. Tyr-1101of Tie2 directly associates in a phosphotyrosine (pTyr)-dependent manner with the p85 regulatory subunit of phosphatidylinositol (PI) 3-kinase, which in turn activate PI 3-kinase, leading to cell motility and survival

PIK3CA up-regulates the activity of AKT (protein family) (indirect).
  Evidence (PMID 19573809; Homo sapiens, breast cancer cell): However, here we show through phosphoprotein profiling and functional genomic studies that many PIK3CA mutant cancer cell lines and human breast tumors exhibit only minimal AKT activation and a diminished reliance on AKT for anchorage-independent growth

SOS1 (Son of sevenless homolog 1) up-regulates KRAS as a guanine nucleotide exchange factor.
  Evidence (PMID 25624485; Homo sapiens; Ras proteins bind GDP/GTP and possess intrinsic GTPase activity.): Because the KRAS-GDP to KRAS-GTP transition catalyzed by the GEF, son of sevenless 1 (SOS1), represents the rate-limiting step for nucleotide exchange, disrupting the activating SOS1/KRAS protein interaction has also been the focus of drug development efforts

AKT (protein family: AKT1, AKT2, AKT3) up-regulates Proliferation (phenotype) (indirect).
  Evidence (PMID 16982699; Mus musculus): Protein kinase B (PKB/Akt) is an important modulator of insulin signaling, cell proliferation, and survival. Using small interfering RNA duplexes in nontransformed mammalian cells, we show that only Akt1 is essential for cell proliferation
  Evidence (PMID 24743741; Homo sapiens): Activation of PDGFRα stimulates proliferation of PDGFRα(+) cells through PI3K-Akt and MEK2-MAPK signaling pathways, and aberrant accumulation of PDGFRα(+) cells was conspicuous in muscles of patients with both genetic and non-genetic muscle diseases.

AKT (protein family) stabilizes CDKN1A by phosphorylation at Thr145 (QGRKRRQtSMTDFYH).
  Evidence (PMID 16982699; Homo sapiens): Whereas akt1 phosphorylates p21, inducing its release from cdk2 and cytoplasmic localization as previously described for akt.
  Evidence (PMID 16982699; Homo sapiens): Whereas akt1 phosphorylates p21, inducing its release from cdk2 and cytoplasmic localization as previously described for akt, akt2 binds p21 in the region spanning the t145 site of p21, thus competing with phosphorylation by akt1 and inducing its accumulation in the nucleus. These distinct roles of akt/pkb isoforms in modulating proliferation and p21 have important implications for the development of drugs aimed at inhibiting cancer cell proliferation.[...] We next investigated if phosphorylation of p21-t145 interfered with akt2 binding. As shown in fig. ?Fig.8e8e (right lane), phosphorylation of p21 on t145 effectively prevented akt2 interaction.

AKT (protein family) down-regulates the activity of CDKN1A by binding.
  Evidence (PMID 16982699; Homo sapiens, myoblast): More importantly, the consequences of phosphorylation of either Thr145 or Ser146 are distinct. When p21 is phosphorylated on Thr145, it localizes to the nucleus and results in the disruption of the association between proliferating cell nuclear antigen and p21. Furthermore, phosphorylation of Thr145 promotes stabilization of p21

AKT (protein family) up-regulates Survival (phenotype) (indirect).
  Evidence (PMID 16288293; Homo sapiens): Akt promotes both cell growth and cell survival by inactivating its downstream substrates including GSK3, BAD, FOXO and TSC2.
  Evidence (PMID 15526160; Homo sapiens, mast cell): c-Kit promotes survival via PI3-kinase-dependent activation of Akt and phosphorylation of Bad, a pro-apoptotic molecule, at S136 in vivo.

AKT (protein family) down-regulates BRAF by phosphorylation at Thr440 (EDRNRMKtLGRRDSS), Ser428 (GPQRERKsSSSSEDR), Ser364 (FGQRDRSsSAPNVHI).
  Evidence (PMID 10869359; Homo sapiens): We show that phosphorylation of b-raf by akt occurs at multiple residues within its amino terminal regulatory domain, at both the conserved and unique phosphorylation sites. Akt phosphorylated b-raf on s364 and s428 to inactivate its kinase activity b-raf contains three akt consensus sites, table i. One site, ser364 is conserved with c-raf;however, two sites, ser428 and thr439, are unique to b-raf

AKT (protein family) up-regulates the activity of CTNNB1 (indirect).
  Evidence (PMID 16293724; Homo sapiens): We show that pge2 stimulates colon cancer cell growth through its heterotrimeric guanine nucleotide-binding protein (g protein) coupled receptor, ep2, by a signaling route that involves the activation of phosphoinositide 3-kinase and the protein kinase akt by free g protein bg subunits and the direct association of the g protein as subunit with the regulator of g protein signaling (rgs) domain of axin. This leads to the inactivation and release of glycogen synthase kinase 3b from its complex with axin, thereby relieving the inhibitory phosphorylation of b-catenin and activating its signaling pathway.

AKT (protein family) down-regulates the activity of FOXO1 [nuclear factor] by phosphorylation at Ser256 (SPRRRAAsMDNNSKF), Ser319 (TFRPRTSsNASTISG), Thr24 (LPRPRSCtWPLPRPE).
  Evidence (PMID 21440011; Homo sapiens): Phosphorylation of FoxOs by Akt inhibits transcriptional functions of FoxOs and contributes to cell survival, growth and proliferation.The PI3K/Akt signaling regulates cell proliferation and survival in part by phosphorylating FoxOs to promote their interaction with 14-3-3 protein that results in nuclear exclusion and eventual ubiquitin proteasome pathway (UPP)-dependent degradation of FoxOs
  Evidence (PMID 10377430; in vitro, CV-1 cell): Here we show that the activation of phosphatidylinositol 3 (PI3) kinase by extracellular growth factors induces phosphorylation, nuclear export, and transcriptional inactivation of FKHR1, a member of the FKHR subclass of the forkhead family of transcription factors. Protein kinase B (PKB)/Akt, a key mediator of PI3 kinase signal transduction, phosphorylated recombinant FKHR1 in vitro at threonine-24 and serine-253. Mutants FKHR1(T24A), FKHR1(S253A), and FKHR1(T24A/S253A) were resistant to both PKB/Akt-mediated phosphorylation and PI3 kinase-stimulated nuclear export. These results indicate that phosphorylation by PKB/Akt negatively regulates FKHR1 by promoting export from the nucleus.
  Evidence (PMID 11237865; Homo sapiens): The transcription factor, forkhead in rhabdomyosarcoma (fkhr), is phosphorylated at three amino acid residues (thr-24, ser-256 and ser-319) by protein kinase b (pkb)alpha.Fkhr (forkhead in rhabdomyosarcoma), afx (all1 fused gene from chromosome x) and fkhrl1 (fkhr-like 1) are phosphorylated directly by pkb in cells, preventing them from stimulating gene transcription and leading to their exit from the nucleus
  Evidence (PMID 18423396; Mus musculus, MEF cell): Akt1/PKBalpha was found to be the major regulator of phosphorylation and nuclear export of FoxO1, whose presence in the nucleus strongly attenuates adipocyte differentiation
  Evidence (PMID 10377430; in vitro, CV-1 cell): Here we show that the activation of phosphatidylinositol 3 (PI3) kinase by extracellular growth factors induces phosphorylation, nuclear export, and transcriptional inactivation of FKHR1, a member of the FKHR subclass of the forkhead family of transcription factors. Protein kinase B (PKB)/Akt, a key mediator of PI3 kinase signal transduction, phosphorylated recombinant FKHR1 in vitro at threonine-24 and serine-253. Mutants FKHR1(T24A), FKHR1(S253A), and FKHR1(T24A/S253A) were resistant to both PKB/Akt-mediated phosphorylation and PI3 kinase-stimulated nuclear export.
  Evidence (PMID 21798082; Homo sapiens): Akt inactivates protein degradation by phosphorylating and thus repressing the transcription factors of the foxo family, and stimulates protein synthesis via the mammalian target of rapamycin (mtor) and glycogen synthase kinase 3b (gsk3b).

AKT (protein family) down-regulates FOXO1 [nuclear factor] by relocalization.
  Evidence (PMID 18423396; Mus musculus, MEF cell): Akt1/PKBalpha was found to be the major regulator of phosphorylation and nuclear export of FoxO1, whose presence in the nucleus strongly attenuates adipocyte differentiation

AKT (protein family) up-regulates CTNNB1 by phosphorylation at Ser552 (QDTQRRTsMGGTQQQ).
  Evidence (PMID 17287208; Homo sapiens): Phosphorylation of beta-catenin by akt promotes beta-catenin transcriptional activity we have demonstrated that akt phosphorylates beta-catenin at ser552 in vitro and in vivo.

MEK1/2 (protein family: MAP2K2, MAP2K1) up-regulates the activity of ERK1/2 (protein family) by phosphorylation.
  Evidence (PMID 11730323; Mus musculus): Raf proteins have been shown to phosphorylate and activate MAPKKs (MAP kinase kinases) called MEKs (MAPK or ERK kinases) which in turn phosphorylate and activate MAPKs (MAP kinases) called ERKs

MEK1/2 (protein family) up-regulates ERK1/2 (protein family) by phosphorylation.
  Evidence (PMID 11971971; Homo sapiens): Mapk1 is phosphorylated by map2k1/mek1 and map2k2/mek2 on thr-185 and tyr-187 in response to external stimuli like insulin or ngf. Both phosphorylations are required for activity.

MYC (Myc proto-oncogene protein) [nuclear factor] up-regulates Proliferation (phenotype) (indirect).
  Evidence (PMID 7882978; Mus musculus, lens fiber): These observations indicate that continued late-stage expression of L-myc affected differentiation processes directly, rather than indirectly through deregulated growth control, whereas constitutive c-myc expression inhibited proliferative arrest, but did not appear to disturb differentiation.
  Evidence (PMID 21408055; Homo sapiens, skeletal muscle): We have demonstrated that following muscle damage, phosphorylated STAT3 (p-STAT3) in SCs increases early (within one hour), inducing downstream target genes (i.e. GP130 and SOCS3), which further regulate the increase in STAT3 production and response (as induced via IL-6), leading to increased cMyc expression, which drives cell proliferation
  Evidence (PMID 9552384; Homo sapiens): C-myc has emerged as one of the central regulators of mammalian cell proliferation.

MYC [nuclear factor] represses the expression of CDKN1A by transcriptional regulation.
  Evidence (PMID 12835716; Homo sapiens): C-myc also directly represses transcription of cdk kinase inhibitors including p27kip1, p21cip1, p15ink4b and p16ink4a

MYC [nuclear factor] represses the expression of CDKN2A by transcriptional regulation.
  Evidence (PMID 12835716; Homo sapiens): C-myc also directly represses transcription of cdk kinase inhibitors including p27kip1, p21cip1, p15ink4b and p16ink4a

PAX7 (Paired box protein Pax-7) [nuclear factor] increases the expression of MYOD1 [nuclear factor] by transcriptional regulation (indirect).
  Evidence (PMID 18854138; Homo sapiens): Our cell-based assays and in vitro studies reveal a tight codependent partnership between foxo3 and pax3/7 to coordinately recruit rna polymerase ii and form a preinitiation complex (pic) to activate myod transcription in myoblasts.

PAX7 [nuclear factor] destabilizes MYOD1 [nuclear factor] (indirect).
  Evidence (PMID 17548510; Mus musculus): Previously, we showed that Pax7 overexpression in adult primary myoblasts down-regulates MyoD and prevents myogenin induction, inhibiting myogenesis. We show that Pax7 prevents muscle differentiation independently of its transcriptional activity, affecting MyoD function. [...] Pax7 expression affects MyoD protein stability

PAX7 [nuclear factor] down-regulates Skeletal_muscle_differentiation (phenotype) (indirect).
  Evidence (PMID 22493066; Homo sapiens, skeletal muscle, satellite cell): Constitutive Notch Activation Upregulates Pax7 and Promotes the Self-Renewal of Skeletal Muscle Satellite Cells

CTNNB1 (Catenin beta-1) up-regulates the activity of MYOD1 [nuclear factor] by binding.
  Evidence (PMID 18316399): Together, these results suggest that B-Cat increases MyoD binding to E box elements
  Evidence (PMID 18316399; Homo sapiens, muscle): We showed that beta-catenin interacts directly with myod, a basic helix-loop-helix transcription factor essential for muscle differentiation and enhances its binding to e box elements and transcriptional activity.

CTNNB1 up-regulates Proliferation (phenotype) (indirect).
  Evidence (PMID 23645839; Homo sapiens): For example, prostaglandin E2 (PGE2), 1 of the major metabolites downstream of both COX-1 and COX-2, has been shown to activate β-catenin–dependent signaling in hematopoietic stem cells (HSCs) and promote HSC expansion
  Evidence (PMID 18697834; Homo sapiens): we showed that β-catenin, a key component of the canonical Wnt-signalling cascade, is present in quiescent satellite cells in the inactive form, but subsequently becomes activated following satellite-cell activation. This observation suggests that the proliferation initiated by the Wnt-signalling cascade does not have to rely on transcription of β-catenin, but rather on activation of this protein, which is already present within the quiescent satellite cells.

CTNNB1 increases the expression of MYC [nuclear factor] by transcriptional regulation (indirect).
  Evidence (PMID 16510874; Homo sapiens): Beta-cat promotes h3k4 trimethylation at the c-myc gene in vivo. H3k4 trimethylation in vivo requires prior ubiquitination of h2b, and we find that ubiquitin is necessary for transcription initiation on chromatin but not nonchromatin templates in vitro.Chromatin Immunoprecipitation experiments reveal that beta-cat recruits pygopus, bcl-9/legless, and mll/set1-type complexes to the c-myc enhancertogether with the negative wnt regulators, apc, and betatrcp.

CDKN2A (Cyclin-dependent kinase inhibitor 2A) down-regulates Proliferation (phenotype) (indirect).
  Evidence (PMID 7972006; Homo sapiens, carcinoma cell): Transfection of the p16INK4 cDNA expression vector into carcinoma cells inhibits their colony-forming efficiency and the p16INK4 expressing cells are selected against with continued passage in vitro. These results are consistent with the hypothesis that p16INK4 is a tumor-suppressor protein and that genetic and epigenetic abnormalities in genes controlling the G1 checkpoint can lead to both escape from senescence and cancer formation.

CDKN2A down-regulates the activity of CyclinD/CDK4 (complex) by binding.
  Evidence (PMID 8891723; Homo sapiens): The first group, including p16ink4a, p15ink4b,p18ink4cand p19ink4d, is specific for the g1 cdks,cdk4and cdk6, inhibiting the kinase activity of cyclin d/cdk4-cdk6 complexes on prb.
  Evidence (PMID 11154267; Homo sapiens): Overexpression of p16INK4a in cells with functional pRb results in inhibition of both Cdk4- and Cdk6-associated kinase activity and pRb phosphorylation, with subsequent cell cycle arrest (46, 50). In addition, inhibition of D cyclin-Cdk4 complex formation by p16INK4a prevents sequestration of p21Cip1 and p27Kip1 by these complexes in early G1, leading to suppression of cyclin E-Cdk2 activity

FOXO1 (Forkhead box protein O1) [nuclear factor] down-regulates the activity of STAT3 by binding.
  Evidence (PMID 25510553; Homo sapiens, HEK-293 cell): FoxO1, which is up-regulated during early stages of diet-induced leptin resistance, directly interacts with STAT3 and prevents STAT3 from binding to specificity protein 1 (SP1)-pro-opiomelanocortin (POMC) promoter complex, and thereby inhibits STAT3-mediated regulation of POMC transcription.

CyclinD/CDK4 (complex: CDK4, CCND1) down-regulates MYOD1 [nuclear factor] by binding.
  Evidence (PMID 21902831; Homo sapiens): In contrast to cdk2, cyclin d/cdk4 blocks myod activity through an as yet unclear mechanism that may involve direct binding. Cyclin d/cdk4 can also block the activity of myogenin and all mef2 isoforms.

CyclinD/CDK4 (complex) down-regulates MYOG [nuclear factor] by binding.
  Evidence (PMID 21902831; Homo sapiens): In contrast to cdk2, cyclin d/cdk4 blocks myod activity through an as yet unclear mechanism that may involve direct binding. Cyclin d/cdk4 can also block the activity of myogenin and all mef2 isoforms.

Genes: AKT1, AKT2, AKT3, BRAF, CCND1, CDK4, CDKN1A, CDKN2A, CTNNB1, FGF1, FGFR4, FOXO1, GAB1, GRB2, HGF, IGF1, IGF1R, IGF2, KRAS, MAP2K1, MAP2K2, MAPK1, MAPK3, MET, MYC, MYOD1, MYOG, PAX3, PAX7, PDGFA, PDGFB, PDGFRA, PDPK1, PIK3CA, RB1, SOS1, SRC, STAT3, TBX2